Illustration of different mechanisms of MUC1 and MUC4 for the repression of apoptosis
Membrane-bound mucins: the mechanistic basis for alterations in the growth and survival of cancer cells. S Bafna, et al. Oncogene. ;29(20):2893-2904. PMC2879972, F4

Illustration of different mechanisms of MUC1 and MUC4 for the repression of apoptosis. MUC1 selectively transactivates p53, FOXA3a, and NF-κB transcription factors and suppresses induction of apoptosis. In contrast, MUC1 blocks nuclear targeting of c-Abl and blocks apoptosis. Activation of MUC1-CT by growth factor signaling causes its binding with HSP90, which transduces signals from the cell membrane to mitochondria that attenuates activation of the intrinsic apoptotic pathway. In addition, MUC1 interacts with the death effector domain of FADD and thereby prevents an activation extrinsic apoptotic pathway. MUC4 has also been proposed to represses apoptosis through the upregulation of kip.

Possible Homo sapiens genes, matched automatically to the figure's text: MUC4, MUC1, FGFR3, ERBB2, FADD
